Pathway: biotin biosynthesis
Organism: Prochlorococcus marinus (strain MIT 9301)

Class: Cofactor biosynthesis

Sub-pathway: biotin from 7,8-diaminononanoate
Step 2 of 2: Biotin synthase, gene bioB (P9301_12001), UniProt A3PDJ8, EC 2.8.1.6
  (4R,5S)-dethiobiotin + (sulfur carrier)-SH + 2 reduced [2Fe-2S]-[ferredoxin] + 2 S-adenosyl-L-methionine = (sulfur carrier)-H + biotin + 2 5'-deoxyadenosine + 2 L-methionine + 2 oxidized [2Fe-2S]-[ferredoxin] [RHEA:22060]
  Cofactors: [4Fe-4S] cluster, [2Fe-2S] cluster
  Function: Catalyzes the conversion of dethiobiotin (DTB) to biotin by the insertion of a sulfur atom into dethiobiotin via a radical-based mechanism.
  Evidence for the pathway: by sequence model
